Organism: Escherichia coli str. K-12 substr. MG1655
Source: Abasy Atlas

Activated targets (7):
- tdcE (b3114), 2-ketobutyrate formate-lyase/pyruvate formate-lyase 4, inactive: strong evidence
- tdcD (b3115), propionate kinase: strong evidence
- tdcG (b4471), L-serine deaminase III: strong evidence
- tdcF (b3113), predicted enamine/imine deaminase: strong evidence
- tdcA (b3118), TdcA DNA-binding transcriptional activator: strong evidence
- tdcC (b3116), serine / threonine:H+ symporter TdcC: strong evidence
- tdcB (b3117), TdcB: strong evidence

Regulon: tdcR regulon
Regulator gene: b3119, DNA-binding transcriptional activator TdcR
